Puromycin
Rattus norvegicus, Comparative Toxicogenomics Database, MeSH D011691

Puromycin results in decreased degradation of mRNA:
- Nefh, Nefl, Nefm (PMID 1280263)

Puromycin affects the expression of:
- Mir155, Mir335 (PMID 30169741)

Puromycin results in increased expression of mRNA:
- Abcb1a (PMID 14675146)

Puromycin results in increased expression of protein:
- Abcb1a (PMID 14675146)

Interactions in context:
- ABCB1A protein affects the susceptibility to Puromycin (PMID 14675146)
- Puromycin promotes the reaction [Tetrachlorodibenzodioxin results in increased expression of ALDH3A1 mRNA] (PMID 1953764)
- Puromycin results in decreased expression of and results in decreased secretion of MIR122 mRNA (PMID 30682439)
- Puromycin results in decreased expression of and results in decreased secretion of MIR143 mRNA (PMID 30682439)
- Puromycin results in increased expression of and results in increased secretion of MIR3473 mRNA (PMID 30682439)

Effects on cell and tissue processes:
- Puromycin results in decreased cholesterol homeostasis, in Plasma (PMID 30682439)
- [Puromycin results in decreased cholesterol homeostasis] which results in increased abundance of Cholesterol, in Plasma (PMID 30682439)
- Puromycin results in decreased triglyceride homeostasis, in Plasma (PMID 30682439)
- [Puromycin results in decreased triglyceride homeostasis] which results in increased abundance of Triglycerides, in Plasma (PMID 30682439)
- Puromycin results in decreased urate metabolic process, in Plasma (PMID 30682439)
- [Puromycin results in decreased urate metabolic process] which results in increased abundance of Urea, in Plasma (PMID 30682439)
- Puromycin results in increased xenobiotic detoxification by transmembrane export across the plasma membrane, in Brain, Endothelial Cells, Cell Line, Transformed (PMID 14675146)
- [Puromycin results in increased xenobiotic detoxification by transmembrane export across the plasma membrane] which results in increased export of Vincristine, in Brain, Endothelial Cells, Cell Line, Transformed (PMID 14675146)
